Pathway figure: Specificity and synergy in Toll and Imd signaling
Paper: Conventional and Non-Conventional Drosophila Toll Signaling. Scott A. Lindsay, et al. Dev Comp Immunol. ;42(1):10.1016/j.dci.2013.04.011. PMC3787077, F3
Candidate Drosophila melanogaster genes, from OCR of the figure and alias matching: imd, PGRP-LE, PGRP-SD, GNBP3, PGRP-SA, GNBP1, Dif, vam

Caption: Specificity and synergy in Toll and Imd signaling. The Toll and Imd pathways recognize distinct PAMPs and generate distinct responses, with either separate or coordinate regulation of transcriptional outputs. In the case of fungi and most Gram-positive bacteria, cell wall components (β-1,3,-glucan from fungi; Lys-type peptidoglycan from bacteria) are recognized by extracellular pathogen recognition receptors and the signal is transduced through protease cascades to activate Toll pathway signaling. A pure Toll response involves binding of a homodimer of the transcription factor Dif or Dorsal, typically at a single Toll-specific κB site (κB-T) upstream of Toll-responsive genes. In the case of Gram-negative bacteria, and select Gram-positive species, polymeric DAP-type peptidoglycan (PGN) is recognized by a dimer of PGRP-LCx and an extracellular version of PGRP-LE (containing only the PGRP domain) to activate Imd signaling. A pure Imd response involves two or more homodimers of the transcription factor Relish binding at neighboring Imd-specific κB sites (κB-I) upstream of Imd-responsive genes. In the event that both pathways are stimulated, Toll- and Imd-regulated Rel proteins can cooperatively regulate a third set of genes. The promoters of such dual-responsive genes contain neighboring Toll-specific and Imd-specific κB sites, where homodimers of Dif or Dorsal and of Relish, respectively, can bind to effect transcription. IM1: Immune-induced molecule 1. Def: Defensin. DptA: Diptericin A.
